The HXA3 inflammatory pathway
Control of Neutrophil Inflammation at Mucosal Surfaces by Secreted Epithelial Products. Rose L. Szabady, et al. Front Immunol. 2013;4:220. PMC3728559, F1

The HXA3 inflammatory pathway. (A) Infection of the epithelial cell (blue) surface by pathogenic bacteria (red) induces signaling through pattern recognition receptors, including TLR5, and activation of NFkB, leading to pro-inflammatory responses including basolateral secretion of IL-8. An IL-8 gradient forms that is imprinted in the subepithelial extracellular matrix, and IL-8 binds to endothelial cell (green) surface in order to recruit neutrophils out of the vasculature. Meanwhile, bacterial infection activates phospholipase A2-mediated liberation of arachidonic acid from the plasma membrane. Arachidonic acid is converted to HXA3 via the action of 12/15-lipoxygenase and secreted from the apical surface via the action of MRP2. HXA3 released into the lumen diffuses across the paracellular junction between epithelial cells to create a concentration gradient that will recruit neutrophils across the epithelium. (B) Neutrophils extravasate through endothelial cells into lamina propria, where they sense the HXA3 gradient, and migrate across the epithelial paracellular junction into the lumen. There, they encounter bacteria and release effectors including ROS and proteases, which can also lead to collateral damage to epithelial cells (dying cell shown in orange).

Automatic matches of the figure's words to Homo sapiens gene names (unchecked): TLR5, REL, RELB, NFKB1, NFKB2, CXCL8, LOX, RELA
